Regulon: CalR regulon
Organism: Shewanella woodyi ATCC 51908
Source: RegPrecise 3
Regulator type: Transcription factor
Regulation mode: repressor
Size: 2 genes in 1 operons
Method: comparative genomics reconstruction; positions are relative to the first gene's start codon
Biological process: Utilization of aromatic compounds
Regulator family: TetR
Regulator locus tag: Swoo_4065
Regulog: CalR - Shewanellaceae

Regulated operons:
- calB-calR. Site: GACCGACCAATCAGTCGGTT at -77 (score 6.6). Genes: calB (Swoo_4064): Probable coniferyl aldehyde dehydrogenase (EC 1.2.1.68); calR (Swoo_4065): Transcriptional regulator, TetR family.
